Automatic matches of the figure's words to Homo sapiens gene names (unchecked): SLC7A5, SLC1A5, GLS, GLUL, ATM, GLUD1, TSC2, TSC1, TFEB, RRAGA, RRAGB, RRAGC, RRAGD, RB1CC1, ATG101, ULK1, SQSTM1, ATG13

Caption: Regulation of autophagy by the MTORC1 signaling pathway in cancer cells. Glutamine is taken up by cells through the transporter SLC1A5. In addition, the antiporter SLC7A5 effluxes glutamine to introduce leucine inside of the cells. Leucine activates GLUD1 (glutamate dehydrogenase 1) allosterically, to promote the production of αKG and the activation of MTORC1 in a EGLN-dependent manner. MTORC1 integrates several inputs, most of them converging in the activation/repression of the TSC1-TSC2 complex, which inhibits RHEB and thus MTORC1. Glutaminolysis activates RRAG proteins, which promote the translocation of MTORC1 to the surface of the lysosome where MTORC1 interacts with its coactivator RHEB. Active MTORC1 induces the phosphorylation of both ULK1 and TEFB to inhibit autophagy. In addition, glutamate, a precursor of GSH (glutathione), along with αKG counteracts ROS levels to inhibit the activation of autophagy mediated by ATM, AMPK, and TSC upstream of MTORC1. Autophagy plays a dual role in cancer: while in early stages autophagy suppresses tumor progression by the removal of damaged cellular components, autophagy promotes the growth and survival of established tumors by providing nutrients and energy at later stages. Green arrows indicate processes that result in autophagy activation; red arrows indicate processes that result in autophagy inhibition.
Paper: Glutaminolysis and autophagy in cancer. Victor H Villar, et al. Autophagy. 2015 Aug;11(8):1198-1208. PMC4590661, Figure 3
Pathway figure: Regulation of autophagy by the MTORC1 signaling pathway in cancer cells
